Organism: Archaeoglobus fulgidus (strain ATCC 49558 / DSM 4304 / JCM 9628 / NBRC 100126 / VC-16)

Member: (5-formylfuran-3-yl)methyl phosphate synthase, gene mfnB (AF_2196), UniProt O28087, EC 4.2.3.153
  2 D-glyceraldehyde 3-phosphate = 4-(hydroxymethyl)-2-furancarboxaldehyde phosphate + phosphate + 2 H2O [RHEA:43536]
  Evidence for the pathway: by sequence model

Pathway: methanofuran biosynthesis (cofactor biosynthesis) in Archaeoglobus fulgidus (strain ATCC 49558 / DSM 4304 / JCM 9628 / NBRC 100126 / VC-16).
